Figure 8.AAV9 TnT-MEK1-CA recues cardiac dysfunction in CM-KO
Cardiomyocyte HIPK2 Maintains Basal Cardiac Function via ERK Signaling. Yuanjun Guo, et al. Circulation. ;140(22):1820-1833. PMC7219521, F22

The Map of the TnT-MEK1-CA plasmid used in our experiments for AAV9 packaging. B. Design of AAV9 rescue experiment. 1-month-old CM-KO or Control male mice were injected with either AAV9 TnT-GFP or AAV9 TnT-MEK1-CA via jugular vein. Echocardiography was performed before and after the injection at indicated time points to assess heart function. C-E. Protein expression of ERK phosphorylation, GFP and HA by Western blot. C. Representative immunoblot showing expression of p-ERK, t-ERK, GFP and HA. D-E. Quantification of ERK1 and ERK2 phosphorylation. Control+AAV9 TnT-GFP: n=4, CM-KO+AAV9 TnT-GFP: n=5, Control+AAV9 TnT-MEK1-CA: n=4, CM-KO+AAV9 TnT-MEK1-CA: n=5. F-G. Echocardiographic analysis of heart function of all experimental groups. F. Ejection fraction. G. Fractional shortening. Control+AAV9 TnT-GFP: n=7, CM-KO+AAV9 TnT-GFP: n=8, Control+AAV9 TnT-MEK1-CA: n=11–12, CM-KO+AAV9 TnT-MEK1-CA: n=9–10. *p<0.05 versus Control+AAV9 TnT-GFP, #p<0.05 versus CM-KO+AAV9 TnT-MEK1-CA, Mixed-effects analysis with Turkey’s test. H-K. Protein expression of regulators in apoptotic pathway were measured with Western blot. H. Representative immunoblot showing expression of BCL-XL and BAX. I-K. Quantification of BAX, BCL-XL expression, and BAX/BCL-XL ratio in the CM-KO and Control LV. Control+AAV9 TnT-GFP: n=4, CM-KO+AAV9 TnT-GFP: n=5, Control+AAV9 TnT-MEK1-CA: n=4, CM-KO+AAV9 TnT-MEK1-CA: n=5. L. Quantification of TUNEL positive CM nuclei in the LV section. **p<0.01, *** p<0.005, one-way ANOVA with Turkey’s post hoc test.
